EC 6.2.1.B4: glycine:[acyl-carrier protein] ligase (AMP forming) (BRENDA)
Reaction: ATP + glycine + an [acyl-carrier protein] = AMP + diphosphate + a glycyl-[acyl-carrier protein]
Class: Ligases > Forming carbon-sulfur bonds > Acid-thiol ligases
Synonyms: aa:CP ligase, Bll0957 protein, Bll6282 protein

Protein:
- bll6282 (Q89GR3), bll0957 (Q89VT8) (bll6282 (Q89GR3): homologous to the catalytic domain of highly diverged, atypical seryl-tRNA synthetases found only in methanogenic archaea and are deprived of the tRNA-binding domain; bll0957 (Q89VT8): homologous to the catalytic domain of highly diverged, atypical seryl-tRNA synthetases found only in methanogenic archaea and are deprived of the tRNA-binding domain); Bradyrhizobium japonicum [Mocibob 2010]

Natural substrates and products:
- ATP + glycine + [acyl-carrier protein Blr6284] -> AMP + diphosphate + glycyl-[acyl-carrier protein Blr6284] + AMP + diphosphate; Bradyrhizobium japonicum [Mocibob 2010]
- ATP + glycine + [acyl-carrier protein Bsr0959] -> AMP + diphosphate + glycyl-[acyl-carrier protein] + AMP + diphosphate ([acyl-carrier protein] Bsr0959); Bradyrhizobium japonicum [Mocibob 2010]

Substrates and products:
- ATP + glycine + [acyl-carrier protein Blr6284] -> AMP + diphosphate + glycyl-[acyl-carrier protein Blr6284] + AMP + diphosphate (the carrier protein Blr6284 is cloned and overexpressed in Escherichia coli (UniProt: Q89GR1). The 4'-phosphopantetheinyl prosthetic group is attached to purified apo-carrier proteins. The enzyme is homologous to the catalytic domain of highly diverged, atypical seryl-tRNA synthetases found only in methanogenic archaea and are deprived of the tRNA-binding domain. In comparison to seryl-tRNA synthetases, the homolog displays different and relaxed amino acid specificity. The homolog lacks canonical tRNA aminoacylating activity and instead transfers activated amino acid to phosphopantetheine prosthetic group of putative carrier proteins, whose genes are identified in the genomic surroundings of the homolog. Strong preference for Gly in the ATP-diphosphate exchange assay. L-Alanine is activated approximately 300fold less efficiently. No activity in ATP-diphosphate exchange assay: L-Ser, D-Ser, D-Ala, D-Pro, D-Glu); Bradyrhizobium japonicum [Mocibob 2010]
- ATP + glycine + [acyl-carrier protein Bsr0959] -> AMP + diphosphate + glycyl-[acyl-carrier protein] + AMP + diphosphate (the carrier protein Bsr0959 is cloned and overexpressed in Escherichia coli (UniProt: Q89VT6). The 4'-phosphopantetheinyl prosthetic group is attached to purified apo-carrier proteins. The enzyme is homologous to the catalytic domain of highly diverged, atypical seryl-tRNA synthetases found only in methanogenic archaea and are deprived of the tRNA-binding domain. In comparison to seryl-tRNA synthetases, the homolog displays different and relaxed amino acid specificity. The homolog lacks canonical tRNA aminoacylating activity and instead transfers activated amino acid to phosphopantetheine prosthetic group of putative carrier proteins, whose genes are identified in the genomic surroundings of the homolog. Strong preference for Gly in the ATP-diphosphate exchange assay. L-Alanine is activated approximately 300fold less efficiently. No activity in ATP-diphosphate exchange assay: L-Ser, D-Ser, D-Ala, D-Pro, D-Glu); Bradyrhizobium japonicum [Mocibob 2010]

Metals and ions:
- Zn2+ (Zn2+ found in the active site is tetracoordinated by three conserved amino acids (Cys131, Glu176, and Cys279) and one water molecule); Bradyrhizobium japonicum [Mocibob 2010]

KM:
- 0.0019 mM for [acyl-carrier protein Bsr0959] (pH 7.5, 30°C); Bradyrhizobium japonicum [Mocibob 2010]
- 0.0039 mM for [acyl-carrier protein Blr6284] (pH 7.5, 30°C); Bradyrhizobium japonicum [Mocibob 2010]

kcat:
- 0.093 s-1 for [acyl-carrier protein Blr6284] (pH 7.5, 30°C); Bradyrhizobium japonicum [Mocibob 2010]
- 0.11 s-1 for [acyl-carrier protein Bsr0959] (pH 7.5, 30°C); Bradyrhizobium japonicum [Mocibob 2010]

kcat/KM:
- 23.91 mM-1 s-1 for [acyl-carrier protein Blr6284] (pH 7.5, 30°C); Bradyrhizobium japonicum [Mocibob 2010]
- 92.4 mM-1 s-1 for [acyl-carrier protein Bsr0959] (pH 7.5, 30°C); Bradyrhizobium japonicum [Mocibob 2010]

Subunits:
- x * 36803, calculated from sequence; Bradyrhizobium japonicum [Mocibob 2010]
- dimer (2 * 35942, calculated from sequence); Bradyrhizobium japonicum [Mocibob 2010]

Molecular weight:
- 35942 Da (2 * 35942, calculated from sequence); Bradyrhizobium japonicum [Mocibob 2010]
- 36803 Da (x * 36803, calculated from sequence); Bradyrhizobium japonicum [Mocibob 2010]

pH optimum:
- 7.5 (assay at); Bradyrhizobium japonicum [Mocibob 2010]

Temperature optimum:
- 30 °C (assay at); Bradyrhizobium japonicum [Mocibob 2010]

Crystal structure:
- hanging drop vapor diffusion experiment, crystal structures of the enzyme in complex with AMP, ATP, and glycyladenylate are determined and refined at resolutions of 2.15, 2.50, and 2.20 A, respectively; Bradyrhizobium japonicum [Mocibob 2010]

Names used:
- aa:CP ligase; Bradyrhizobium japonicum [Mocibob 2010]
- Bll0957 protein; Bradyrhizobium japonicum [Mocibob 2010]
- Bll6282 protein; Bradyrhizobium japonicum [Mocibob 2010]

References:
[Mocibob 2010] Mocibob, M.; Ivic, N.; Bilokapic, S.; Maier, T.; Luic, M.; Ban, N.; Weygand-Durasevic, I. Homologs of aminoacyl-tRNA synthetases acylate carrier proteins and provide a link between ribosomal and nonribosomal peptide synthesis (2010), Proc. Natl. Acad. Sci. USA, 107, 14585-14590.